Curated chemical-gene interactions, Comparative Toxicogenomics Database
Organism: Homo

The compound results in decreased expression of mRNA:
- TNF (PMID 10743803)

Compound: Sulfasalazine (MeSH D012460)
